iCN900: Glycerolipid Metabolism
Organism: Clostridioides difficile 630
20 reactions and 12 genes.

reaction | equation | compartment | EC | gene rule | PMID
ALAALAP | D-Alanyl-D-alanine + ATP + 3 H+ + UDP-N-acetylmuramoyl-L-alanyl-D-gamma-glutamyl-meso-2,6-diaminopimelate -> ADP + Phosphate + UDP-N-acetylmuramoyl-L-alanyl-D-glutamyl-meso-2,6-diaminopimelyl-D-alanyl-D-alanine | cytosol | - | murF [CD630_26550] | -
ALCD19: Alcohol dehydrogenase (glycerol) | Glycerol + NAD+ -> D-Glyceraldehyde + H+ + NADH | cytosol | 1.1.1.72, 1.1.1.21 | adhE [CD630_03340] or adhE1 [CD630_29660] or CD630_30060 | -
GLYALDDr: D-Glyceraldehyde dehydrogenase | D-Glyceraldehyde + H2O + NAD+ <-> (R)-Glycerate + 2 H+ + NADH | cytosol | 1.2.1.3 | aldH [CD630_22060] | -
ALCD19y: Alcohol dehydrogenase  glycerol  NADP | Glycerol + NADP+ -> D-Glyceraldehyde + H+ + NADPH | cytosol | 1.1.1.372, 1.1.1.72, 1.1.1.21, 1.1.1.2 | adhE [CD630_03340] or adhE1 [CD630_29660] or CD630_30060 | -
GLYP | ATP + Glycerol + H+ -> ADP + Sn-glycerol-3-phosphate | cytosol | - | glpK1 [CD630_07410] or glpK2 [CD630_13820] | -
PCHD | 1-hexadecanoyl-sn-glycerol 3-phosphate + Palmitoyl-CoA -> CoA + 1,2-dihexadecanoyl-sn-glycerol 3-phosphate | cytosol | - | CD630_18170 or CD630_17230 | -
DHPH | ADP + 1,2-dihexadecanoyl-sn-glycerol 3-phosphate <-> ATP + 1,2-Diacyl-sn-glycerol dihexadecanoyl | cytosol | - | CD630_24390 | -
UDGMS | 1,2-Diacyl-sn-glycerol dihexadecanoyl + UDPglucose <-> Monoglucosyl-1,2 dipalmitoylglycerol + UDP | cytosol | - | CD630_00190 or CD630_13440 | -
UDMDP | Monoglucosyl-1,2 dipalmitoylglycerol + UDPglucose <-> Diglucosyl-1,2 dipalmitoylglycerol + UDP | cytosol | - | CD630_00190 or CD630_13440 | -
PGHDGM | Diglucosyl-1,2 dipalmitoylglycerol + Phosphatidylglycerol dihexadecanoyl <-> Glycerophosphoglycoglycerolipid + Monoglucosyl-1,2 dipalmitoylglycerol | cytosol | - | - | -
PGMHDGM | Diglucosyl-1,2 dimyristoylglycerol + Phosphatidylglycerol ditetradecanoyl <-> Glycerophosphoglycoglycerolipid + Monoglucosyl-1,2 dimyristoylglycerol | cytosol | - | - | -
PGOHDGM | Diglucosyl-1,2 distearoylglycerol + Phosphatidylglycerol dioctadecanoyl <-> Glycerophosphoglycoglycerolipid + Monoglucosyl-1,2 distearoylglycerol | cytosol | - | - | -
UDMGS | 1,2-Diacyl-sn-glycerol dioctadecanoyl + UDPglucose <-> Monoglucosyl-1,2 distearoylglycerol + UDP | cytosol | - | CD630_00190 or CD630_13440 | -
UMGSDS | Monoglucosyl-1,2 distearoylglycerol + UDPglucose <-> Diglucosyl-1,2 distearoylglycerol + UDP | cytosol | - | CD630_00190 or CD630_13440 | -
UDSDM | 1,2-Diacyl-sn-glycerol ditetradecanoyl + UDPglucose <-> Monoglucosyl-1,2 dimyristoylglycerol + UDP | cytosol | - | CD630_00190 or CD630_13440 | -
UMGDS | Monoglucosyl-1,2 dimyristoylglycerol + UDPglucose <-> Diglucosyl-1,2 dimyristoylglycerol + UDP | cytosol | - | CD630_00190 or CD630_13440 | -
MCHD | Myristoyl-CoA + 1-tetradecanoyl-sn-glycerol 3-phosphate -> CoA + 1,2-ditetradecanoyl-sn-glycerol 3-phosphate | cytosol | - | CD630_18170 or CD630_17230 | -
DTPH_2 | ADP + 1,2-ditetradecanoyl-sn-glycerol 3-phosphate <-> ATP + 1,2-Diacyl-sn-glycerol ditetradecanoyl | cytosol | - | CD630_24390 | -
SRCHD | 1-octadecanoyl-sn-glycerol 3-phosphate + Stearoyl-CoA -> CoA + 1,2-dioctadecanoyl-sn-glycerol 3-phosphate | cytosol | - | CD630_18170 or CD630_17230 | -
DOPH | ADP + 1,2-dioctadecanoyl-sn-glycerol 3-phosphate <-> ATP + 1,2-Diacyl-sn-glycerol dioctadecanoyl | cytosol | - | CD630_24390 | -

Genes: CD630_00190, CD630_13440, murF, adhE, adhE1, CD630_30060, aldH, glpK1, glpK2, CD630_18170, CD630_17230, CD630_24390